ERM structure and function in immune cells
L-selectin: A Major Regulator of Leukocyte Adhesion, Migration and Signaling. Aleksandar Ivetic, et al. Front Immunol. 2019;10:1068. PMC6527602, F2

ERM structure and function in immune cells. (A) Domain organization of ERM: X-ray crystallographic studies reveal that the N-terminal FERM domain contains a globular clover leaf-shape (), classified into 3 distinct subdomains (blue box indicates residue numbers that make up each F subdomain). The FERM domain contains multiple interaction sites: a cryptic ITAM (sequence shown), which can recruit Syk, a PIP2 binding site and a region responsible for binding to L-selectin. The tyrosine kinase Lck is responsible for phosphorylating Y145 of the FERM domain in T-cells (). Src phosphorylation of Y353 in the central coiled-coil domain of ezrin can lead to the recruitment of class I PI3K, via the p85 regulatory subunit (). Although originally identified in columnar epithelial cells, confocal microscopic colocalisation of PI3K with phospho-Y353-ezrin is witnessed in T-cell receptor-stimulated T-cells (). These observations suggest that a PI3K/ezrin interaction is possible in leukocytes. (B) ERM proteins reside in the cytosol as inactivate parallel homodimers or in an autoinhibited conformation. Binding of ERM to PIP2 within the inner leaflet of the plasma membrane (purple circles) alleviates the inactive conformation, allowing the C-terminal domain to interact with filamentous actin (F-actin). In this manner, ERM are typically classified as membrane/cytoskeleton cross-linkers. The kinase activity of serine/threonine kinases (e.g., ROCK, PKC, or LOK) target a conserved threonine residue in all unfolded ERM (T567 in ezrin, T564 in radixin, and T558 in moesin), stabilizing the open conformation. Recent evidence suggests that ezrin might be involved in regulating intracellular signaling, whereas moesin regulates the clustering of L-selectin prior to its ectodomain shedding by ADAM17 (). One pathway in which ERM are inactivated has been shown in T-cells, where binding of CXCR4 to CXCL12 leads to the rapid dephosphorylation and microvillar collapse of ERM (). Although not fully understood, Rac is known to act upstream of the ERM phosphatase (, ).

Text mining of the figure suggests these Homo sapiens genes: SYK, SRC, F2, LCK, F3, COIL, CXCL12, ADAM17
